Relations of Homo sapiens MIR2276 in Comparative Toxicogenomics Database, through Pathway Commons

MIR2276 is affected by bisphenol A [PMID 31601247].